MNXR200421: reaction in the MetaNetX namespace

Reaction: an L-threonyl-[tRNAVal] (MNXM1563146) + AMP (MNXM728294) = L-threonyl-5'-AMP (MNXM18960) + a tRNAVal (MNXM90885)
Not balanced or not checked.
Compounds:
- an L-threonyl-[tRNAVal] (MNXM1563146; metacycM:Thr-tRNAVal), C32H42N12O23P3*, charge -2, SMILES [*]OP(=O)([O-])OC[C@H]1O[C@@H](N2C=CC(N)=NC2=O)[C@H](O)[C@@H]1OP(=O)([O-])OC[C@H]1O[C@@H](N2C=CC(N)=NC2=O)[C@H](O)[C@@H]1OP(=O)([O-])OC[C@H]1O[C@@H](N2C=NC3=C(N)N=CN=C32)[C@H](OC(=O)[C@@H]([NH3+])[C@@H](C)O)[C@@H]1O
- AMP (MNXM728294; chebi:456215), C10H12N5O7P, charge -2, SMILES NC1=NC=NC2=C1N=CN2[C@@H]1O[C@H](COP(=O)([O-])[O-])[C@@H](O)[C@H]1O
- L-threonyl-5'-AMP (MNXM18960; chebi:64847), C14H20N6O9P, charge -1, SMILES C[C@@H](O)[C@H](N)C(=O)OP(=O)([O-])OC[C@H]1O[C@@H](N2C=NC3=C2N=CN=C3N)[C@H](O)[C@@H]1O
- a tRNAVal (MNXM90885; metacycM:VAL-tRNAs), C28H34N11O21P3*, charge -3, SMILES [*]OP(=O)([O-])OC[C@H]1O[C@@H](N2C=CC(N)=NC2=O)[C@H](O)[C@@H]1OP(=O)([O-])OC[C@H]1O[C@@H](N2C=CC(N)=NC2=O)[C@H](O)[C@@H]1OP(=O)([O-])OC[C@H]1O[C@@H](N2C=NC3=C(N)N=CN=C32)[C@H](O)[C@@H]1O

The same reaction in each source database:
- MetaCyc RXN-23953: (L-threonyl)adenylate + a tRNAVal => an L-threonyl-[tRNAVal] + AMP + H+
